Data on one enzyme class from the literature (BRENDA) (part 1 of 2)

Reaction and mechanism:
- D-fructose + acceptor = 5-dehydro-D-fructose + reduced acceptor (ping-pong mechanism); Gluconobacter sp. [Marcinkeviciene 1993]

Natural substrates and products:
- oxygen is completely inactive as an electron acceptor; Gluconobacter frateurii [Tsujimura 2009]
- D-fructose + acceptor -> 5-dehydro-D-fructose + reduced acceptor; Gluconobacter frateurii, Gluconobacter sp., Gluconobacter japonicus [Tsujimura 2009, Hickey 2013, Sarauli 2015, Funabashi 2015, Hichiri 2016, Kawai 2015, Sugimoto 2015a]
- D-fructose + acceptor -> 5-dehydro-D-fructose + reduced acceptor (involved in utilization of D-fructose by acetic acid bacteria); Gluconobacter oxydans [Ameyama 1981]
- D-fructose + an ubiquinone -> 5-dehydro-D-fructose + an ubiquinol; Gluconobacter japonicus, Gluconobacter japonicus NBRC 3260 [Hibino 2019]
- D-fructose + oxidized electron acceptor -> 5-dehydro-D-fructose + reduced electron acceptor; Gluconobacter japonicus, Gluconobacter sp. [Adachi 2019, Siepenkoetter 2017]
- D-fructose + ubiquinone -> 5-dehydro-D-fructose + ubiquinol; Gluconobacter japonicus, Gluconobacter japonicus NBRC3260 [Xia 2016]
- fructose + an ubiquinone -> 5-dehydro-D-fructose + an ubiquinol; Gluconobacter japonicus, Gluconobacter japonicus LMG 1281 [Hoffmann 2020]

Substrates and products:
- cells producing only subunits FdhS and FdhL have no fructose-oxidizing activity, but show significantly high D-fructose:ferricyanide oxidoreductase activity in the soluble fraction of cell extracts, whereas the cells producing the FDH complex show activity in the membrane fraction; Gluconobacter japonicus, Gluconobacter japonicus NBRC3260 [Kawai 2013]
- no activity with NAD+; Gluconobacter oxydans, Gluconobacter cerinus [Ameyama 1982, Yamada 1967, Ameyama 1981]
- no activity with NADP+; Gluconobacter oxydans, Gluconobacter cerinus [Ameyama 1982, Yamada 1967, Ameyama 1981]
- no activity with O2; Gluconobacter oxydans [Ameyama 1982, Ameyama 1981]
- subunit II is equivalent to the cytochrome domain and acts as electron acceptor to the catalytic subunit I of the heterotrimeric enzyme; Gluconobacter japonicus, Gluconobacter japonicus NCBR 3260 [Bollella 2018a]
- when FDH is adsorbed onto a porous carbon electrode surface, it can transfer electrons from D-fructose to the electrode directly without a mediator; Gluconobacter frateurii [Tsujimura 2009]
- D-(-)fructose + 2,6-dichloroindophenol -> 5-dehydro-D-(-)-fructose + reduced 2,6-dichloroindophenol; Gluconobacter japonicus, Gluconobacter japonicus NCBR 3260 [Bollella 2018a]
- D-(-)fructose + cytochrome c -> 5-dehydro-D-(-)-fructose + reduced cytochrome c; Gluconobacter japonicus, Gluconobacter japonicus NCBR 3260 [Bollella 2018a]
- D-(-)fructose + potassium ferricyanide -> 5-dehydro-D-(-)-fructose + potassium ferrocyanide; Gluconobacter japonicus, Gluconobacter japonicus NCBR 3260 [Bollella 2018a]
- D-fructose + 1,1'-dimethylferricenium ion -> 5-dehydro-D-fructose + 1,1'-dimethylferrocenium ion; Gluconobacter sp. [Sasaki 2011]
- D-fructose + 2,3-dimethoxy-5-farnesyl-1,4-benzoquinone -> 5-dehydro-D-fructose + 2,3-dimethoxy-5-farnesyl-1,4-benzoquinol; Gluconobacter japonicus, Gluconobacter japonicus NBRC3260 [Kawai 2013]
- D-fructose + 2,3-dimethoxy-5-methyl-1,4-benzoquinone -> 5-dehydro-D-fructose + 2,3-dimethoxy-5-methyl-1,4-benzoquinol; Gluconobacter japonicus, Gluconobacter japonicus NBRC3260 [Kawai 2013]
- D-fructose + 2,6-dichlorophenolindophenol -> 5-dehydro-D-fructose + reduced 2,6-dichlorophenolindophenol; Gluconobacter oxydans [Ameyama 1982, Ameyama 1981]
- D-fructose + 2,6-dichlorophenolindophenol -> 5-dehydro-D-fructose + reduced 2,6-dichlorophenolindophenol (most effective electron acceptor); Gluconobacter cerinus [Yamada 1967]
- D-fructose + 7,7,8,8-tetracyanoquinodimethane -> 5-dehydro-D-fructose + reduced 7,7,8,8-tetracyanoquinodimethane; Gluconobacter sp. [Sasakura 2011]
- D-fructose + [3-(4,5-dimethylthiazol-2-yl)-2,5-diphenyltetrazolium bromide] -> 5-dehydro-D-fructose + [3-(4,5-dimethylthiazol-2-yl)-2,5-diphenyltetrazolium bromide] formazan (in the presence of phenazine methosulfate); Gluconobacter sp. [Hui 2009]
- D-fructose + [Fe(CN)6]3- -> 5-dehydro-D-fructose + [Fe(CN)6]4-; Gluconobacter sp. [Kato 2003]
- D-fructose + acceptor -> 2-dehydro-D-fructose + reduced acceptor (direct electron-transfer bioelectrocatalytic oxidation, DET-type); Gluconobacter sp. [Kamitaka 2007]
- D-fructose + acceptor -> 5-dehydro-D-fructose + reduced acceptor; Gluconobacter sp. [Tominaga 2009]
- D-fructose + ferricyanide -> 5-dehydro-D-fructose + ferrocyanide; Gluconobacter oxydans, Gluconobacter sp., Gluconobacter japonicus, Gluconobacter japonicus NBRCA3260, Gluconobacter japonicus NBRC3260, Gluconobacter oxydans 621H [Ameyama 1982, Ameyama 1981, Marcinkeviciene 1993, Wettstein 2016, Kawai 2014, Sugimoto 2015b, Kawai 2016]
- D-fructose + nitro blue tetrazolium -> 5-dehydro-D-fructose + ?; Gluconobacter oxydans [Ameyama 1982, Ameyama 1981]
- D-fructose + oxidized 1-methoxy-5-methylphenazinium methylsulfate -> 5-dehydro-D-fructose + reduced 1-methoxy-5-methylphenazinium methylsulfate; Gluconobacter oxydans [Kimata 2009]
- D-fructose + phenazine methosulfate -> 5-dehydro-D-fructose + ?; Gluconobacter oxydans [Ameyama 1982, Ameyama 1981]
- D-fructose + potassium ferricyanide -> 5-dehydro-D-fructose + potassium ferrocyanide; Gluconobacter japonicus, Gluconobacter japonicus NCBR 3260, Gluconobacter japonicus NBRC3260, Gluconobacter japonicus NBRC 3260 [Bollella 2018b, Kaida 2019, Kaida 2020, Suzuki 2020]
- fructose + 2,6-dichlorophenolindophenol -> 5-dehydro-D-fructose + reduced 2,6-dichlorophenolindophenol; Gluconobacter japonicus, Gluconobacter japonicus LMG 1281 [Hoffmann 2020]
- fructose + phenazine methosulfate -> 5-dehydro-D-fructose + reduced phenazine methosulfate; Gluconobacter japonicus, Gluconobacter japonicus LMG 1281 [Hoffmann 2020]

Cofactors:
- cytochrome c; Gluconobacter japonicus, Gluconobacter sp. [Sarauli 2015, Siepenkoetter 2017]
- cytochrome c (contains a cytochrome c like electron carrier, tightly bound); Gluconobacter oxydans [Ameyama 1981]
- cytochrome c (enzyme contains a cytochrome c of 50800 Da); Gluconobacter oxydans [Ameyama 1982]
- cytochrome c (the cytochrome c subunit is responsible not only for membrane anchoring but also for ubiquinone reduction); Gluconobacter japonicus [Kawai 2013]
- FAD; Gluconobacter sp., Gluconobacter japonicus, Gluconobacter oxydans [Sasaki 2011, Sasakura 2011, Sarauli 2015, Wettstein 2016, Hichiri 2016, Kawai 2015, Sugimoto 2015b, Xia 2016, Bollella 2018a, Bollella 2018b, Adachi 2019, Siepenkoetter 2017, Kaida 2019, Hibino 2019, Kaida 2020, Hoffmann 2020, Suzuki 2020]
- FAD (subunit I contains three FAD molecules); Gluconobacter japonicus [Kawai 2016]
- heme; Gluconobacter japonicus [Adachi 2019]
- heme (quinohemoprotein. Enzyme has two active centers: cytochrome c and pyrroloquinoline quinone); Gluconobacter sp. [Marcinkeviciene 1993]
- heme (the enzyme has three heme C moieties); Gluconobacter japonicus [Kawai 2013]
- heme c; Gluconobacter sp., Gluconobacter japonicus, Gluconobacter oxydans [Tominaga 2009, Sasaki 2011, Wettstein 2016, Kawai 2014, Hichiri 2016, Kawai 2015, Sugimoto 2015b, Xia 2016, Bollella 2018a, Bollella 2018b, Siepenkoetter 2017, Kaida 2019, Suzuki 2020]
- heme c (subunit II contains three heme C moieties); Gluconobacter japonicus [Kawai 2016]
- heme c (the enzyme contains three heme c moieties); Gluconobacter japonicus [Hibino 2019]
- heme c (the enzyme contains three hemes c); Gluconobacter sp. [Sasakura 2011]
- heme c (the enzyme has has three hemes c in subunit II); Gluconobacter japonicus [Kaida 2020]
- pyrroloquinoline quinone (quinohemoprotein. Enzyme has two active centers: cytochrome c and pyrroloquinoline quinone); Gluconobacter sp. [Marcinkeviciene 1993]

Metals and ions:
- Ca2+ (activates); Gluconobacter japonicus [Sarauli 2015]
- Ca2+ (the addition of Mg2+ has an increasing effect on the catalytic efficiency of the enzyme); Gluconobacter japonicus [Bollella 2018a]
- Mg2+ (the addition of Mg2+ has an increasing effect on the catalytic efficiency of the enzyme); Gluconobacter japonicus [Bollella 2018a]

Inhibitors (-):
- Ag+; Gluconobacter cerinus [Yamada 1967]
- Atebrine (slight); Gluconobacter cerinus [Yamada 1967]
- Cd2+; Gluconobacter cerinus [Yamada 1967]
- Cu2+; Gluconobacter cerinus [Yamada 1967]
- cyanide; Gluconobacter japonicus [Kaida 2020]
- EDTA (slight); Gluconobacter cerinus [Yamada 1967]
- Hg2+; Gluconobacter cerinus [Yamada 1967]
- o-phenanthroline (slight); Gluconobacter cerinus [Yamada 1967]
- p-chloromercuribenzoate; Gluconobacter cerinus [Yamada 1967]
- Phenylmercuric nitrate; Gluconobacter cerinus [Yamada 1967]
- Zn2+; Gluconobacter cerinus [Yamada 1967]

KM:
- 0.0011 mM for ferricyanide (slow reaction phase); Gluconobacter sp. [Marcinkeviciene 1993]
- 0.47 mM for ferricyanide (slow reaction phase); Gluconobacter sp. [Marcinkeviciene 1993]
- 10 mM for D-fructose; Gluconobacter oxydans [Ameyama 1982, Ameyama 1981]
- 10 mM for D-fructose (in presence of 2,6-dichlorophenolindophenol, 67 mM, pH 5.5, 15°C); Gluconobacter cerinus [Yamada 1967]
- 10 mM for D-fructose (irreversibly adsorbed on Ketjen black - modified glassy carbon electrodes); Gluconobacter sp. [Kamitaka 2007]
- 11 mM for D-fructose (Km is determined using FDH adsorbed onto multi-walled carbon nanotubes synthesized on platinum electrode); Gluconobacter sp. [Tominaga 2009]
- 11.8 mM for fructose (fast reaction phase); Gluconobacter sp. [Marcinkeviciene 1993]
- 2.6 mM for D-fructose (at pH 5.0 and 37°C); Gluconobacter japonicus [Wettstein 2016]
- 4.2 mM for fructose (slow reaction phase); Gluconobacter sp. [Marcinkeviciene 1993]

kcat:
- 162 s-1 for ferricyanide (fast reaction phase); Gluconobacter sp. [Marcinkeviciene 1993]
- 250 s-1 for D-fructose (fast reaction phase); Gluconobacter sp. [Marcinkeviciene 1993]
- 93 s-1 for ferricyanide (slow reaction phase); Gluconobacter sp. [Marcinkeviciene 1993]
- 95 s-1 for D-fructose (slow reaction phase); Gluconobacter sp. [Marcinkeviciene 1993]

Specific activity:
- 172 µmol/min/mg; Gluconobacter oxydans [Ameyama 1982, Ameyama 1981]

Localisation:
- particulate fraction; Gluconobacter cerinus [Yamada 1967]
- cytoplasmic membrane (outer surface); Gluconobacter oxydans [Ameyama 1982]
- membrane; Gluconobacter sp., Gluconobacter japonicus, Gluconobacter oxydans, Gluconobacter frateurii [Kato 2003, Kawai 2013, Sasakura 2011, Sarauli 2015, Kawai 2014, Hichiri 2016, Kawai 2015, Sugimoto 2015a, Sugimoto 2015b, Kawai 2016, Bollella 2018a, Bollella 2018b, Adachi 2019, Kaida 2019, Suzuki 2020, Adachi 2020]

Variants:
- an enzyme variant (DELTA1c2cFDH) which lacks 199 amino acid residues including two heme c moieties from N-terminus transports the electrons to the electrode via heme 3c at a more negative potential and at more improved kinetics than the recombinant (native) enzyme; Gluconobacter japonicus [Kaida 2019]
- in mutant M450QDELTA1cFDH, 143 amino acid residues involving heme 1c are removed and M450 as the sixth axial ligand of heme 2c is replaced with glutamine to negatively shift the formal potential of heme 2c; Gluconobacter japonicus [Hibino 2019]
- M450Q (the mutant shows a drastic decrease of the overpotential in the oxidation of D-fructose due to a negative shift in the formal potential of heme 2c as the electron-donating site of the variant); Gluconobacter japonicus [Kaida 2020]
- M450Q/DELTA1cFDH (the direct electron transfer-type bioelectrocatalytic activity of the mutant is higher than that of recombinant native enzyme); Gluconobacter japonicus [Suzuki 2020]

Subunits:
- x * 140000; Gluconobacter sp. [Sasakura 2011]
- heterotrimer; Gluconobacter japonicus [Bollella 2018a, Bollella 2018b]
- heterotrimer (1 * 60000 + 1 * 49000 + 1 * 16000, calculated from amino acid sequence); Gluconobacter japonicus [Kawai 2013]
- heterotrimer (1 * 67000 + 1 * 50000 + 1 * 20000); Gluconobacter japonicus [Kaida 2019]
- heterotrimer (1 * 67000 + 1 * 50800 + 1 * 19700, calculated from amino acid sequence); Gluconobacter japonicus, Gluconobacter sp. [Wettstein 2016, Siepenkoetter 2017]
- heterotrimer (1 * 67000 + 1 * 51000 + 1 * 20000, SDS-PAGE); Gluconobacter japonicus [Sarauli 2015, Kawai 2016]
- heterotrimer (1 * 67000 + 1 * 51000 + 1 * 20000, calculated from amino acid sequence); Gluconobacter japonicus [Hibino 2019, Kaida 2020, Suzuki 2020]
- heterotrimer (1 * 68000 + 1 * 51000 + 1 * 18000, SDS-PAGE); Gluconobacter japonicus [Kawai 2013]
- trimer (1 * 67000, flavin dehydrogenase, + 1 * 50800, cytochrome c, + 1 * 19700, subunit of unknown function, SDS-PAGE); Gluconobacter oxydans [Ameyama 1982, Ameyama 1981]

Molecular weight:
- 138000 Da; Gluconobacter japonicus [Adachi 2019]
- 140000 Da (gel filtration); Gluconobacter oxydans, Gluconobacter japonicus [Ameyama 1982, Wettstein 2016, Hichiri 2016, Sugimoto 2015b, Suzuki 2020]
- 140000 Da (x * 140000); Gluconobacter sp. [Sasakura 2011]
- 146400 Da (gel filtration); Gluconobacter japonicus [Bollella 2018a, Bollella 2018b]
- 16000 Da (1 * 60000 + 1 * 49000 + 1 * 16000, calculated from amino acid sequence); Gluconobacter japonicus [Kawai 2013]
- 18000 Da (1 * 68000 + 1 * 51000 + 1 * 18000, SDS-PAGE); Gluconobacter japonicus [Kawai 2013]
- 19700 Da; Gluconobacter japonicus [Wettstein 2016]
- 19700 Da (1 * 67000, flavin dehydrogenase, + 1 * 50800, cytochrome c, + 1 * 19700, subunit of unknown function, SDS-PAGE); Gluconobacter oxydans [Ameyama 1982, Ameyama 1981]
- 20000 Da; Gluconobacter japonicus [Sarauli 2015, Kawai 2016]
- 49000 Da (1 * 60000 + 1 * 49000 + 1 * 16000, calculated from amino acid sequence); Gluconobacter japonicus [Kawai 2013]
- 50800 Da; Gluconobacter japonicus [Wettstein 2016]
- 50800 Da (1 * 67000, flavin dehydrogenase, + 1 * 50800, cytochrome c, + 1 * 19700, subunit of unknown function, SDS-PAGE); Gluconobacter oxydans [Ameyama 1982, Ameyama 1981]
- 51000 Da; Gluconobacter japonicus [Sarauli 2015, Kawai 2016]
- 51000 Da (1 * 68000 + 1 * 51000 + 1 * 18000, SDS-PAGE); Gluconobacter japonicus [Kawai 2013]
- 60000 Da (1 * 60000 + 1 * 49000 + 1 * 16000, calculated from amino acid sequence); Gluconobacter japonicus [Kawai 2013]
- 67000 Da; Gluconobacter japonicus [Sarauli 2015, Wettstein 2016, Kawai 2016]
- 67000 Da (1 * 67000, flavin dehydrogenase, + 1 * 50800, cytochrome c, + 1 * 19700, subunit of unknown function, SDS-PAGE); Gluconobacter oxydans [Ameyama 1982, Ameyama 1981]
- 68000 Da (1 * 68000 + 1 * 51000 + 1 * 18000, SDS-PAGE); Gluconobacter japonicus [Kawai 2013]

pH optimum:
- 4; Gluconobacter oxydans, Gluconobacter japonicus [Ameyama 1982, Kawai 2013]
- 4 (pH optimum of free enzyme); Gluconobacter sp. [Siepenkoetter 2017]
- 4-4.5; Gluconobacter oxydans, Gluconobacter japonicus [Ameyama 1981, Wettstein 2016]
- 4.5; Gluconobacter sp. [Hui 2009]
- 4.5 (in 50 mM NaAc buffer at 35°C); Gluconobacter japonicus [Bollella 2018b]
- 4.5 (two pH optima at pH 4.5 and 7.0 with cytochrome c as electron acceptor); Gluconobacter japonicus [Bollella 2018a]
- 4.8-5; Gluconobacter cerinus [Yamada 1967]
- 5; Gluconobacter japonicus [Kawai 2014]
- 5 (assay at); Gluconobacter sp., Gluconobacter oxydans [Tominaga 2009, Kimata 2009]
- 5 (pH optimum of enzyme immobilized on nanoporous gold electrodes); Gluconobacter sp. [Siepenkoetter 2017]
- 5.5 (pH optimum with 2,6-dichloroindophenol as electron acceptor); Gluconobacter japonicus [Bollella 2018a]
- 7 (two pH optima at pH 4.5 and 7.0 with cytochrome c as electron acceptor); Gluconobacter japonicus [Bollella 2018a]

pH range:
- 3-6 (highest activity between pH 3.0 and 6.0 with 2,6-dichloroindophenol as electron acceptor); Gluconobacter japonicus [Bollella 2018a]
- 4.5-6.4 (pH 4.5: about 85% of maximal activity, pH 6.4: about 50% of maximal activity); Gluconobacter cerinus [Yamada 1967]
- 4.5-6.5 (enzymatic activity is significantly inhibited at pH lower than 4.5 or higher than 6.5); Gluconobacter sp. [Hui 2009]

Temperature optimum:
- 25 °C; Gluconobacter oxydans [Ameyama 1982, Ameyama 1981]
- 35 °C (temperature optimum of enzyme immobilized on nanoporous gold electrodes); Gluconobacter sp. [Siepenkoetter 2017]
- 37 °C; Gluconobacter japonicus [Wettstein 2016]
- 37 °C (assay at); Gluconobacter oxydans, Gluconobacter sp. [Kimata 2009, Hui 2009]
- 37 °C (temperature optimum of free enzyme); Gluconobacter sp. [Siepenkoetter 2017]

pI:
- 5 (isoelectric focusing); Gluconobacter japonicus [Wettstein 2016]
- 6.6 (calculated from amino acid sequence); Gluconobacter japonicus [Bollella 2018b]

pH stability:
- 2.5-8.5 (immediately inactivated below pH 2.5 and above 8.5); Gluconobacter cerinus [Yamada 1967]
- 4.5-6 (stable); Gluconobacter oxydans [Ameyama 1981]
- 5-7 (1 h, 30°C, stable); Gluconobacter cerinus [Yamada 1967]

Thermal stability:
- 25 °C (the enzyme immobilized onto giant vesicles is stable for at least 20 days at 25°C, while the activity of the free enzyme dropps to about 20% of its initial activity during the same period of time); Gluconobacter sp. [Kato 2003]
- 35 °C (rapid inactivation beyond); Gluconobacter oxydans [Ameyama 1981]
- 40 °C (10 min, no loss of activity); Gluconobacter cerinus [Yamada 1967]
- 45 °C (10 min, 15% loss of activity); Gluconobacter cerinus [Yamada 1967]
- 50 °C (10 min, complete loss of activity); Gluconobacter cerinus [Yamada 1967]

Stability:
- D-fructose, 5-10%, stabilizes; Gluconobacter oxydans [Ameyama 1982]
- detergents stabilize; Gluconobacter oxydans [Ameyama 1981]
- glycerol, 5-10%, stabilizes; Gluconobacter oxydans [Ameyama 1982]
- sucrose, 5-10%, stabilizes; Gluconobacter oxydans [Ameyama 1982]
- the enzyme immobilized onto giant vesicles is stable for at least 20 days at 25°C, while the activity of the free enzyme dropps to about 20% of its initial activity during the same period of time; Gluconobacter sp. [Kato 2003]
- Triton X-100 is essential for preservation of purified enzyme; Gluconobacter oxydans [Ameyama 1982]

Storage:
- -20°C or below, activity completely preserved; Gluconobacter oxydans [Ameyama 1982, Ameyama 1981]
- 0-4°C, pH 4.0-5.0, 0.1% Triton X-100, 1 mM 2-mercaptoethanol, for at least 2 weeks; Gluconobacter oxydans [Ameyama 1982]

Cloning:
- expressed in Gluconobacter japonicus strain LMG 26773 and Gluconobacter oxydans; Gluconobacter japonicus [Hoffmann 2020]
- expressed in Gluconobacter oxydans strain NBRC12528; Gluconobacter japonicus [Kawai 2016]

Purification:
- ammonium sulfate precipitation, DEAE-Sepharose column chromatography, Toyopearl CM-650 column chromatography, and Superdex 200 gel filtration; Gluconobacter japonicus [Kawai 2016]
- DEAE-Sepharose column chromatography; Gluconobacter japonicus [Kawai 2013]

Application:
- analysis (the enzyme is a satisfactory reagent for microdetermination of D-fructose); Gluconobacter oxydans [Ameyama 1981]
- biotechnology (an automated, enzymatic insulin assay is developed. Principle: Fructose is produced by the action of inulinase on inulin present in the sample. The resulting fructose reacts with D-fructose dehydrogenase in the presence of the oxidized form of 1-methoxy-5-methylphenazinium methylsulfate (1-m-PMS) to produce the reduced form of 1-m-PMS. Reduced 1-m-PMS acts on dissolved oxygen to produce hydrogen peroxide, which, through the action of peroxidase, oxidatively condenses N-ethyl-N-(2-hydroxy-3-sulfopropyl)-m-toluidine and 4-aminoantipyrine to transform them into quinoneimine dye. The absorbance of the quinoneimine dye is measured spectrophotometrically to determine the concentration of inulin in the sample. The new enzymatic assay offers a more convenient and more accurate measurement of inulin and may be suitable for routine procedures by automated analyzers in clinical laboratories); Gluconobacter oxydans [Kimata 2009]
- biotechnology (multi-walled carbon nanotubes synthesized on platinum plate (MWCNTs/Pt) electrode are immediately immersed into solutions of FDH to immobilize the enzyme onto electrode surfaces. Thereafter, a well-defined catalytic oxidation current based on FDH is observed from ca. -0.15V, which is close to the redox potential of heme c as a prosthetic group of FDH. From an analysis of a plot of the catalytic current versus substrate, the calibration range for the fructose concentration is up to ca. 40 mmol/dm3, and the apparent Michaelis-Menten constant is evaluated to be 11 mmol/l. The obtained results are useful in applications to prepare the third-generation biosensors and other future bioelectrochemical devices); Gluconobacter sp. [Tominaga 2009]
- biotechnology (using fructose dehydrogenase-catalyzed conversion of d-fructose to 5-ketofructose, followed by quantitation of MTT [3-(4,5-dimethylthiazol-2-yl)-2,5-diphenyltetrazolium bromide] formazan production by direct spectrophotometry, an assay to measure serum fructose concentration is developed. The fructose dehydrogenase-based enzymatic assay correlates highly with gas chromatography-mass spectroscopic analysis of serum fructose. The assay is highly specific, exhibits no cross-reactivity with other sugars and is easy to perform); Gluconobacter sp. [Hui 2009]
- food industry (the enzyme can be used as biosensor to quantify D-fructose in commercial beverages and honey); Gluconobacter japonicus [Suzuki 2020]
- industry (direct electron-transfer bioelectrocatalysis can be used in biosensors, biofuel cells and bioreactors, FDH immobilised on Ketjen black electroconductive material produces a catalytic oxidation wave of D-fructose without a mediator, the electron in FDH seems to be directly transferred to the electrode via the heme c site); Gluconobacter sp. [Kamitaka 2007]
- synthesis (Gluconobacter frateurii CHM 43 have D-mannitol dehydrogenase (quinoprotein glycerol dehydrogenase) and flavoprotein D-fructose dehydrogenase in the membranes. When the two enzymes are functional, D-mannitol is converted to 5-keto-D-fructose with 65% yield when cultivated on D-mannitol. 5-Keto-D-fructose production with almost 100% yield is realized with the resting cells); Gluconobacter frateurii [Adachi 2020]

Enzyme: EC 1.1.5.14: fructose 5-dehydrogenase.
Synonyms: D-fructose dehydrogenase, dehydrogenase, fructose 5- (acceptor), FDH, FdhL, FdhS, fdhSCL, fructose 5-dehydrogenase, fructose dehydrogenase
Protein:
- Gluconobacter sp., Gluconobacter oxydans, Gluconobacter frateurii, Gluconobacter japonicus, Gluconobacter japonicus NBRC3260, Gluconobacter oxydans 621H, Gluconobacter japonicus NCBR 3260, Gluconobacter japonicus NBRC 3260, Gluconobacter japonicus LMG 1281, Gluconobacter frateurii CHM 43 [Marcinkeviciene 1993, Kato 2003, Kamitaka 2007, Tominaga 2009, Kimata 2009, Hui 2009, Tsujimura 2009, Sasaki 2011, Sasakura 2011, Hickey 2013, Sarauli 2015, Kawai 2014, Funabashi 2015, Hichiri 2016, Kawai 2015, Sugimoto 2015a, Sugimoto 2015b, Kawai 2016, Bollella 2018a, Bollella 2018b, Adachi 2019, Siepenkoetter 2017, Kaida 2019, Hibino 2019, Kaida 2020]
- further papers [Hoffmann 2020, Suzuki 2020, Adachi 2020]
- ASAI IFO 3267; Gluconobacter cerinus [Yamada 1967]
- IFO 3260; Gluconobacter oxydans [Ameyama 1982, Ameyama 1981]
- formerly Gluconobacter industrius; Gluconobacter japonicus, Gluconobacter japonicus NBRCA3260, Gluconobacter japonicus NBRC3260 [Wettstein 2016, Xia 2016]
- formerly Gluconobacter industrius strain IFO3260; Gluconobacter japonicus, Gluconobacter japonicus NBRC3260 [Kawai 2013]

References:
[Ameyama 1982] Ameyama, M.; Adachi, O. D-Fructose dehydrogenase from Gluconobacter industrius, membrane-bound (1982), Methods Enzymol., 89, 154-159.
[Yamada 1967] Yamada, Y.; Aida, K.; Uemura, T. Enzymatic studies on the oxidation of sugar and sugar alcohol. I. Purification and properties of particle-bound fructose dehydrogenase (1967), J. Biochem., 61, 636-646.
[Ameyama 1981] Ameyama, M.; Shinagawa, E.; Matsushita, K.; Adachi, O. D-Fructose dehydrogenase of Gluconobacter industrius: purification, characterization, and application to enzymatic microdetermination of D-fructose (1981), J. Bacteriol., 145, 814-823.
[Marcinkeviciene 1993] Marcinkeviciene, J.; Johansson, G. Kinetic studies of the active sites functioning in the quinohemoprotein fructose dehydrogenase (1993), FEBS Lett., 318, 23-26.
[Kato 2003] Kato, K.; Walde, P.; Mitsui, H.; Higashi, N. Enzymatic activity and stability of D-fructose dehydrogenase and sarcosine dehydrogenase immobilized onto giant vesicles (2003), Biotechnol. Bioeng., 84, 415-423.
[Kamitaka 2007] Kamitaka, Y.; Tsujimura, S.; Kano, K. High current density bioelectrolysis of D-fructose at fructose dehydrogenase-adsorbed and Ketjen black-modified electrodes without a mediator (2007), Chem. Lett., 36, 218-219.
[Tominaga 2009] Tominaga, M.; Nomura, S.; Taniguchi, I. D-fructose detection based on the direct heterogeneous electron transfer reaction of fructose dehydrogenase adsorbed onto multi-walled carbon nanotubes synthesized on platinum electrode (2009), Biosens. Bioelectron., 24, 1184-1188.
[Kimata 2009] Kimata, S.; Mizuguchi, K.; Hattori, S.; Teshima, S.; Orita, Y. Evaluation of a new automated, enzymatic inulin assay using D-fructose dehydrogenase (2009), Clin. Exp. Nephrol., 13, 341-349.
[Hui 2009] Hui, H.; Huang, D.; McArthur, D.; Nissen, N.; Boros, L.G.; Heaney, A.P. Direct spectrophotometric determination of serum fructose in pancreatic cancer patients (2009), Pancreas, 38, 706-712.
[Tsujimura 2009] Tsujimura, S.; Nishina, A.; Kamitaka, Y.; Kano, K. Coulometric D-fructose biosensor based on direct electron transfer using D-fructose dehydrogenase (2009), Anal. Chem., 81, 9383-9387.
[Sasaki 2011] Sasaki, Y.; Sugihara, T.; Osakai, T. Electron transfer mediated by membrane-bound D-fructose dehydrogenase adsorbed at an oil/water interface (2011), Anal. Biochem., 417, 129-135.
[Kawai 2013] Kawai, S.; Goda-Tsutsumi, M.; Yakushi, T.; Kano, K.; Matsushita, K. Heterologous overexpression and characterization of a flavoprotein-cytochrome c complex fructose dehydrogenase of Gluconobacter japonicus NBRC3260 (2013), Appl. Environ. Microbiol., 79, 1654-1660.
[Sasakura 2011] Sasakura, K.; Shirai, O.; Hichiri, K.; Goda-Tsutsumi, M.; Tsujimura, S.; Kano, K. Ion transport across planar bilayer lipid membrane driven by D-fructose dehydrogenase-catalyzed electron transport (2011), Chem. Lett., 40, 486-488.
[Hickey 2013] Hickey, D.; Giroud, F.; Schmidtke, D.; Glatzhofer, D.; Minteer, S. Enzyme cascade for catalyzing sucrose oxidation in a biofuel cell (2013), ACS Catal., 3, 2729-2737.
[Sarauli 2015] Sarauli, D.; Wettstein, C.; Peters, K.; Schulz, B.; Fattakhova-Rohlfing, D.; Lisdat, F. Interaction of fructose dehydrogenase with a sulfonated polyaniline: application for enhanced bioelectrocatalysis (2015), ACS Catal., 5, 2081-2087.
[Wettstein 2016] Wettstein, C.; Kano, K.; Schäfer, D.; Wollenberger, U.; Lisdat, F. Interaction of flavin-dependent fructose dehydrogenase with cytochrome c as basis for the construction of biomacromolecular architectures on electrodes (2016), Anal. Chem., 88, 6382-6389.
[Kawai 2014] Kawai, S.; Yakushi, T.; Matsushita, K.; Kitazumi, Y.; Shirai, O.; Kano, K. The electron transfer pathway in direct electrochemical communication of fructose dehydrogenase with electrodes (2014), Electrochem. Commun., 38, 28-31.
[Funabashi 2015] Funabashi, H.; Murata, K.; Tsujimura, S. Effect of pore size of MgO-templated carbon on the direct electrochemistry of D-fructose dehydrogenase (2015), Electrochemistry, 83, 372-375.
[Hichiri 2016] Hichiri, K.; Shirai, O.; Kitazumi, Y.; Kano, K. Coupling of proton transport across planar lipid bilayer and electron transport catalyzed by membrane-bound enzyme D-fructose dehydrogenase (2016), Electrochemistry, 84, 328-333.
[Kawai 2015] Kawai, S.; Yakushi, T.; Matsushita, K.; Kitazumi, Y.; Shirai, O.; Kano, K. Role of a non-ionic surfactant in direct electron transfer-type bioelectrocatalysis by fructose dehydrogenase (2015), Electrochim. Acta, 152, 19-24.
[Sugimoto 2015a] Sugimoto, Y.; Kitazumi, Y.; Shirai, O.; Yamamoto, M.; Kano, K. Role of 2-mercaptoethanol in direct electron transfer-type bioelectrocatalysis of fructose dehydrogenase at Au electrodes (2015), Electrochim. Acta, 170, 242-247.
[Sugimoto 2015b] Sugimoto, Y.; Kawai, S.; Kitazumi, Y.; Shirai, O.; Kano, K. Function of C-terminal hydrophobic region in fructose dehydrogenase (2015), Electrochim. Acta, 176, 976-981.
[Kawai 2016] Kawai, S.; Kitazumi, Y.; Shirai, O.; Kano, K. Bioelectrochemical characterization of the reconstruction of heterotrimeric fructose dehydrogenase from its subunits (2016), Electrochim. Acta, 210, 689-694.
[Xia 2016] Xia, H.; Hibino, Y.; Kitazumi, Y.; Shirai, O.; Kano, K. Interaction between D-fructose dehydrogenase and methoxy-substituent-functionalized carbon surface to increase productive orientations (2016), Electrochim. Acta, 218, 41-46.
[Bollella 2018a] Bollella, P.; Hibino, Y.; Kano, K.; Gorton, L.; Antiochia, R. The influence of pH and divalent/monovalent cations on the internal electron transfer (IET), enzymatic activity, and structure of fructose dehydrogenase (2018), Anal. Bioanal. Chem., 410, 3253-3264 .
[Bollella 2018b] Bollella, P.; Hibino, Y.; Kano, K.; Gorton, L.; Antiochia, R. Highly sensitive membraneless fructose biosensor based on fructose dehydrogenase immobilized onto aryl thiol modified highly porous gold electrode characterization and application in food samples (2018), Anal. Chem., 90, 12131-12136 .
[Adachi 2019] Adachi, T.; Kaida, Y.; Kitazumi, Y.; Shirai, O.; Kano, K. Bioelectrocatalytic performance of D-fructose dehydrogenase (2019), Bioelectrochemistry, 129, 1-9 .
[Siepenkoetter 2017] Siepenkoetter, T.; Salaj-Kosla, U.; Magner, E. The immobilization of fructose dehydrogenase on nanoporous gold electrodes for the detection of fructose (2017), ChemElectroChem, 4, 905-912 .
[Kaida 2019] Kaida, Y.; Hibino, Y.; Kitazumi, Y.; Shirai, O.; Kano, K. Ultimate downsizing of D-fructose dehydrogenase for improving the performance of direct electron transfer-type bioelectrocatalysis (2019), Electrochem. Commun., 98, 101-105 .
[Hibino 2019] Hibino, Y.; Kawai, S.; Kitazumi, Y.; Shirai, O.; Kano, K. Protein-engineering improvement of direct electron transfer-type bioelectrocatalytic properties of D-fructose dehydrogenase (2019), Electrochemistry, 87, 47-51 .
[Kaida 2020] Kaida, Y.; Hibino, Y.; Kitazumi, Y.; Shirai, O.; Kano, K. Discussion on direct electron transfer-type bioelectrocatalysis of downsized and axial-ligand exchanged variants of D-fructose dehydrogenase (2020), Electrochemistry, 88, 195-199 .
[Hoffmann 2020] Hoffmann, J.; Hoevels, M.; Kosciow, K.; Deppenmeier, U. Synthesis of the alternative sweetener 5-ketofructose from sucrose by fructose dehydrogenase and invertase producing Gluconobacter strains (2020), J. Biotechnol., 307, 164-174 .
[Suzuki 2020] Suzuki, Y.; Kano, K.; Shirai, O.; Kitazumi, Y. Diffusion-limited electrochemical D-fructose sensor based on direct electron transfer-type bioelectrocatalysis by a variant of D-fructose dehydrogenase at a porous gold microelectrode (2020), J. Electroanal. Chem., 877, 114651 .
[Adachi 2020] Adachi, O.; Nguyen, T.M.; Hours, R.A.; Kataoka, N.; Matsushita, K.; Akakabe, Y.; Yakushi, T. 5-Keto-D-fructose production from sugar alcohol by isolated wild strain Gluconobacter frateurii CHM 43 (2020), Biosci. Biotechnol. Biochem., 84, 1745-1747 .